ATP:IDP phosphotransferase
KEGG reaction R00722

## Equation
ATP + IDP <=> ADP + ITP

## Compounds
* ATP (C00002, C10H16N5O13P3)
* ADP (C00008, C10H15N5O10P2)
* ITP (C00081, C10H15N4O14P3)
* IDP (C00104, C10H14N4O11P2)

## Substrate-product pairs
* ATP / ADP (RC00002)
* ITP / IDP (RC00002)

## Pathways
* Purine metabolism (map00230)
* Metabolic pathways (map01100)
* Nucleotide metabolism (map01232)

## Enzymes
* nucleoside-diphosphate kinase (EC 2.7.4.6)

## Orthologs
* nucleoside-diphosphate kinase (ndk, NME, K00940): human NME6, NME7, NME1, NME2, NME3, NME4, NME1-NME2, NME5; budding yeast YNK1; Arabidopsis NDPK1, NDPK3, AT4G23900, NDPK2; E. coli ndk
* adenylate/nucleoside-diphosphate kinase (AK9, K18533): human AK9

## Cross-references
* RHEA: 30350
